Dermatan Sulfate
Mus musculus, Comparative Toxicogenomics Database, MeSH D003871

Dermatan Sulfate analog results in increased activity of protein:
- Fgf2, Fgf7 (PMID 15563459)
- Fgf23 (PMID 16081635)

Interactions in context:
- [Chondroitin Sulfates binds to Dermatan Sulfate] which binds to FGF18 protein (PMID 15385557)

Effects on cell and tissue processes:
- Dermatan Sulfate results in increased cellular metabolic process, in NIH 3T3 Cells (PMID 26669109)
